# 7tm a ogr1 gpr4 7tm a
Organism: Homo sapiens
Source: HPMR, functional category of intercellular communication
Parent category: receptor

Members (4):
GPR132, GPR42, GPR65, GPR68